# compound I [WO2021143841]
Type: synthetic organic

Targets:
phosphodiesterase 3A [PDE3A] (inhibitor, inhibition; pIC50 10.5; human)
phosphodiesterase 4B [PDE4B] (inhibitor, inhibition; pIC50 9.4; human)